# MMP3
Organism: Homo sapiens
Modification: cleavage
Protein name: Stromelysin-1

Substrates and sites (the sources may list a subunit or partner of the modifying enzyme):
- ACAN: Asn360 [SIGNOR; PMID 9202061]
- CCL2: Ala27 [HPRD; PMID 12149192, 9558113]
- CCL7: Gly27 [HPRD; PMID 10947989, 12149192]
- DCN: Ser240 [SIGNOR; PMID 9148753]
- HAPLN1: His31 [SIGNOR; PMID 7694569]